ModelSEED biochemistry: EC 4.-.-

3 reactions.

R09305 (rxn16154): 7,9,12-Octaketide intermediate 3 <=> H2O + Octaketide bicyclic intermediate. EC 4.-.-.-; KEGG R09305; not balanced as written (MI:S:-1)
RXN-12762.c (rxn23161): DMSeP <=> H+ + Acrylate + Dimethyl selenide. EC 4.-.-.-; MetaCyc RXN-12762
RXN1A0-6307.c (rxn26493): Actinorhodin-Intermediate-3 <=> H2O + 4-(3'-acetyl-5'-hydroxy-4'-oxo-1',4'-dihydronapthalen-2'-yl)-3-oxobutanoate + Polyketide-ACP-Proteins. EC 4.-.-.-; MetaCyc RXN1A0-6307; not balanced as written (MI:H:1/O:1|CI:-1)